Organism: Burkholderia orbicola (strain AU 1054)

Member: Phosphate acyltransferase, gene plsX (Bcen_0640), UniProt Q1BXV5, EC 2.3.1.274
  a fatty acyl-[ACP] + phosphate = an acyl phosphate + holo-[ACP] [RHEA:42292]
  Location: Cytoplasm
  Evidence for the pathway: by sequence model
Member: Glycerol-3-phosphate acyltransferase, gene plsY (Bcen_1945), UniProt Q1BU57, EC 2.3.1.275
  an acyl phosphate + sn-glycerol 3-phosphate = a 1-acyl-sn-glycero-3-phosphate + phosphate [RHEA:34075]
  Location: Cell inner membrane; Multi-pass membrane protein
  Function: Catalyzes the transfer of an acyl group from acyl-phosphate (acyl-PO(4)) to glycerol-3-phosphate (G3P) to form lysophosphatidic acid (LPA). This enzyme utilizes acyl-phosphate as fatty acyl donor, but not acyl-CoA or acyl-ACP.
  Evidence for the pathway: by sequence model

Pathway: phospholipid metabolism (lipid metabolism) in Burkholderia orbicola (strain AU 1054).
